Protein: rapgapB
Species: Dictyostelium discoideum
Database: Gene Ontology annotations (dictyBase)
Regulator gene: DDB_G0282247, RapGAP/RanGAP domain-containing protein

Regulated targets (1):
- rapA (P18613), Ras GTPase: target of GTPase activator activity, mutant phenotype, PMID 19126673
